4-phenylenediamine
Mus musculus, Comparative Toxicogenomics Database, MeSH C029728

4-phenylenediamine results in increased secretion of protein:
- Ccl2, Csf2, Ifng, Il2, Il4, Il6, Tnf (PMID 22245253)

4-phenylenediamine results in increased expression of mRNA:
- Hmox1, Il17f, Nqo1, Txnrd1 (PMID 23445166)
- Ifng, Il10, Il4 (PMID 11531941)

4-phenylenediamine results in increased expression of protein:
- Ccl2, Cxcl15, Tnf, Tpsb2 (PMID 34826398)
- Cxcl2, Il1a (PMID 23178550)

4-phenylenediamine results in decreased expression of protein:
- Ccr6, Cxcr4 (PMID 15924226)

4-phenylenediamine affects the localization of protein:
- Astl (PMID 35363429)

4-phenylenediamine results in decreased expression of mRNA:
- Cxcl10 (PMID 23445166)

Interactions in context:
- 4-phenylenediamine results in decreased expression of and results in decreased localization of IZUMO1R protein (PMID 35363429)
- KIT protein mutant form inhibits the reaction [4-phenylenediamine results in increased expression of TPSB2 protein] (PMID 34826398)
- 4-phenylenediamine promotes the reaction [Gentamicins results in increased expression of PRDX3 protein] (PMID 23626763)

Effects on cell and tissue processes:
- 4-phenylenediamine inhibits the reaction [Gentamicins results in increased cell death], in Hair Cells, Auditory (PMID 23626763)
- 4-phenylenediamine affects cortical granule, in Ovary (PMID 35363429)
- KIT protein affects the reaction [4-phenylenediamine results in increased inflammatory response], in Skin (PMID 34826398)
- 4-phenylenediamine affects intracellular distribution of mitochondria, in Oocytes (PMID 35363429)
- 4-phenylenediamine results in increased leukocyte migration involved in inflammatory response, in Dermis (PMID 34826398)
- 4-phenylenediamine results in increased mast cell activation, in Dermis (PMID 34826398)
- 4-phenylenediamine results in increased mast cell degranulation, in Dermis (PMID 34826398)
- 4-phenylenediamine results in increased negative regulation of fertilization, in Ovary (PMID 35363429)
- 4-phenylenediamine results in increased negative regulation of ovarian follicle development, in Ovary (PMID 35363429)
- 4-phenylenediamine results in increased positive regulation of apoptotic process, in Ovary (PMID 35363429)
- 4-phenylenediamine results in increased positive regulation of reactive oxygen species biosynthetic process, in Ovary (PMID 35363429)
